EC 3.1.3.22: mannitol-1-phosphatase (BRENDA)
Reaction: D-mannitol 1-phosphate + H2O = D-mannitol + phosphate
Class: Hydrolases > Acting on ester bonds > Phosphoric-monoester hydrolases
Synonyms: mannitol 1-phosphate phosphatase, M1Pase, D-mannitol 1-phosphatase, mannitol dehydrogenase, MtlD, mannitol 1-phosphatase, mannitol-1-phosphate-specific phosphatase, M1Pse, Mt1Pase, mannitol-1-phosphate dehydrogenases/phosphatase, M1Pase2, mannitol-1-phosphatase, HMPREF0010_00722
KEGG pathways: Fructose and mannose metabolism
MetaCyc pathways: mannitol biosynthesis; mannitol cycle

Liberator, P.; Anderson, J.; Feiglin, M.; Sardana, M.; Griffin, P.; Schmatz, D.; Myers, R.W. Molecular cloning and functional expression of mannitol-1-phosphatase from the apicomplexan parasite Eimeria tenella (1998), J. Biol. Chem., 273, 4237-4244.
Organisms: Eimeria tenella
Natural substrates and products: D-mannitol 1-phosphate + H2O -> D-mannitol + phosphate (mannitol metabolism)
Substrates and products: mannitol 1-phosphate + H2O -> mannitol + phosphate
Inhibitors (-): diethyl dicarbonate (at pH 6-8, due to histidine modification); NaCl (inhibits native M1Pase with an IC50 value of 0.028 mM, for recombinant enzymes between 0.054 mM and 0.044 mM)
IC50: 0.028 mM for NaCl (inhibits native M1Pase with an IC50 value of 0.028 mM, for recombinant enzymes between 0.054 mM and 0.044 mM)
Localisation: cytosol
Source tissue: oocyte (unsporulated)
Post-translational modification: side-chain modification (by cDNA in comparison to the biochemical purified enzyme, active side H82 phosphorylated, detected by diethyl pyrocarbonate inhibition and reduced inhibition by p-nitrophenylphosphate)
Subunits: monomer (SDS-PAGE and western blot analysis)
Molecular weight: 34650 Da (LC-ESI-MS analysis); 34740 Da (calculation from sequence of cDNA)
Cloning: cDNA from total RNA from unsporulated oocytes
Purification: biochemical purification of native enzyme; recombinant fusion and His-tagged proteins
Application: medicine (lack of mannitol metabolism in higher eukaryotes)

Singh, M.; Scrutton, N.S.; Scrutton, M.C. NADPH generation in Aspergillus nidulans: is the mannitol cycle involved? (1988), J. Gen. Microbiol., 134, 643-654.
Organisms: Aspergillus nidulans
Natural substrates and products: D-mannitol 1-phosphate + H2O -> D-mannitol + phosphate (mannitol metabolism)
Substrates and products: mannitol 1-phosphate + H2O -> mannitol + phosphate
KM: 1 mM for mannitol 1-phosphate (at 2 mM mannitol 1-phosphate the maximal activity was underestimated, additional information)
Localisation: cytosol (totally cytosolic localization)
Source tissue: mycelium
pH range: 7-7.8

Hult, K.; Veide, A.; Gatenbeck, S. The distribution of the NADPH regenerating mannitol cycle among fungal species (1980), Arch. Microbiol., 128, 253-255.
Organisms: Alternaria alternata, Aspergillus niger, Botrytis cinerea, Ceratocystis multiannulata, Cladosporium cladosporioides, Cyberlindnera jadinii, Fusarium graminearum, Neurospora crassa, no activity in Agaricus bisporus, no activity in Fomes pinicola, no activity in Mucor lusitanicus, no activity in Phycomyces blakesleeanus, no activity in Polyporus versicolor, no activity in Rhizopus arrhizus, Penicillus frequentans, Pyricularia oryzae, Talaromyces islandicus, Thermomyces lanuginosus, Trichothecium roseum
Natural substrates and products: D-mannitol 1-phosphate + H2O -> D-mannitol + phosphate (pathway for NADPH regeneration and NADH oxidation, regulatory function in carbohydrate metabolism) [Cyberlindnera jadinii, Neurospora crassa, Aspergillus niger, Pyricularia oryzae, Thermomyces lanuginosus, Fusarium graminearum, Ceratocystis multiannulata, Botrytis cinerea, Talaromyces islandicus, Penicillus frequentans, Trichothecium roseum, Alternaria alternata, Cladosporium cladosporioides]
Substrates and products: mannitol 1-phosphate + H2O -> mannitol + phosphate [Cyberlindnera jadinii, Neurospora crassa, Aspergillus niger, Pyricularia oryzae, Thermomyces lanuginosus, Fusarium graminearum, Ceratocystis multiannulata, Botrytis cinerea, Talaromyces islandicus, Penicillus frequentans, Trichothecium roseum, Alternaria alternata, Cladosporium cladosporioides]
Specific activity: 0.006 µmol/min/mg [Cyberlindnera jadinii]; 0.027 µmol/min/mg [Aspergillus niger]; 0.045 µmol/min/mg [Thermomyces lanuginosus]; 0.048 µmol/min/mg [Botrytis cinerea]; 0.06 µmol/min/mg [Talaromyces islandicus]; 0.062 µmol/min/mg [Fusarium graminearum]; 0.087 µmol/min/mg [Pyricularia oryzae]; 0.1 µmol/min/mg [Trichothecium roseum]; 0.16 µmol/min/mg [Neurospora crassa]; 0.23 µmol/min/mg [Ceratocystis multiannulata]; 0.28 µmol/min/mg [Penicillus frequentans]; 0.31 µmol/min/mg [Cladosporium cladosporioides]; 0.44 µmol/min/mg [Alternaria alternata]

Boonsaeng, V.; Sullivan, P.A.; Shepherd, M.G. Mannitol production in fungi during glucose catabolism (1976), Can. J. Microbiol., 22, 808-816.
Organisms: Amylomyces rouxii, Penicillium chrysogenum
Natural substrates and products: D-mannitol 1-phosphate + H2O -> D-mannitol + phosphate [Penicillium chrysogenum, Amylomyces rouxii]
Substrates and products: mannitol 1-phosphate + H2O => mannitol + phosphate (preference for mannitol 1-phophate) [Penicillium chrysogenum, Amylomyces rouxii]
Specific activity: 1792 µmol/min/mg (after ammonium sulfate fractionation) [Penicillium chrysogenum]
Localisation: cytosol [Amylomyces rouxii]; cytosol (more than 95% soluble) [Penicillium chrysogenum]
Purification: ultracentrifugation and ammonium sulfate fractionation [Penicillium chrysogenum, Amylomyces rouxii]

Yamada, H.; Okamoto, K.; Kodama, K.; Noguchi, F.; Tanaka, S. Enzymatic studies on mannitol formation by Piricularia oryzae (1961), J. Biochem., 49, 404-410.
Organisms: Aspergillus niger, Aspergillus oryzae, Neurospora crassa, Neurospora sitophila, Pyricularia oryzae
Natural substrates and products: D-mannitol 1-phosphate + H2O -> D-mannitol + phosphate [Neurospora crassa, Aspergillus niger, Pyricularia oryzae]
Substrates and products: mannitol 1-phosphate + H2O -> mannitol + phosphate [Neurospora crassa, Aspergillus niger, Aspergillus oryzae, Neurospora sitophila]; mannitol 1-phosphate + H2O => mannitol + phosphate (other phosphate compounds than mannitol 1-phosphate not hydrolysed) [Pyricularia oryzae]
Metals and ions: Fe2+ (2.5 fold activation) [Pyricularia oryzae]; Mg2+ [Pyricularia oryzae]; Mn2+ (2 fold activation) [Pyricularia oryzae]
Inhibitors (-): ammonium sulfate (complete inactivation with higher concentrations) [Pyricularia oryzae]; CaCl2 [Pyricularia oryzae]; CuSO4 [Pyricularia oryzae]; EDTA (complete inhibition at 5 mM) [Pyricularia oryzae]; NaCN (slightly inhibitory) [Pyricularia oryzae]; NaF (slightly inhibitory) [Pyricularia oryzae]; NiCl2 [Pyricularia oryzae]; PCMB (partially restored by addition of cysteine) [Pyricularia oryzae]; ZnSO4 [Pyricularia oryzae]
KM: 3 mM for mannitol 1-phosphate [Pyricularia oryzae]
pH optimum: 7 [Pyricularia oryzae]
Stability: rather unstable in presence of ammonium sulfate [Pyricularia oryzae]
Purification: MnCl2 fractionation, ammonium sulfate precipitation [Pyricularia oryzae]

Iwamoto, K.; Kawanobe, H.; Shiraiwa, Y.; Ikawa, T. Purification and characterization of mannitol-1-phosphatase in the red alga Caloglossa continua (Ceramiales, Rhodophyta) (2001), Mar. Biotechnol., 3, 493-500.
Organisms: Caloglossa continua
Natural substrates and products: D-mannitol 1-phosphate + H2O -> D-mannitol + phosphate (final step of mannitol biosynthesis)
Substrates and products: D-fructose 6-phosphate + H2O -> D-fructose + phosphate (1.8% of the activity with D-mannitol 1-phosphate); D-mannitol 1-phosphate + H2O -> D-mannitol + phosphate; sorbitol 1-phosphate + H2O -> sorbose + phosphate (2.3% of the activity with D-mannitol 1-phosphate)
Metals and ions: Mg2+ (maximal activation at 1 mM, 25% of the maximum is obtained at 0.1 mM MgCl2)
Inhibitors (-): Ca2+ (1 mM, 46% inhibition); mannitol (inhibition of 50% or more); MnCl2; NaCl (250 mM, about 40% inhibition, about 60% inhibition at 500 mM); NaF (1 mM, 91% inhibition); NEM (1 mM, complete inhibition, 79% inhibition at 0.1 mM); p-hydroxymercuribenzoate (0.001 mM, complete inhibition)
KM: 0.41 mM for D-mannitol 1-phosphate
Specific activity: 62.5 µmol/min/mg
Subunits: monomer (1 * 30200, SDS-PAGE)
Molecular weight: 28500 Da (gel filtration); 30200 Da (1 * 30200, SDS-PAGE)
pH optimum: 7.4
pH range: 6.5-8.5 (pH 6.5: about 60% of maximal activity, pH 8.5: about 60% of maximal activity)
pI: 4.8 (isoelectric focusing)
Names used: M1Pase

Wisselink, H.W.; Moers, A.P.; Mars, A.E.; Hoefnagel, M.H.; de Vos, W.M.; Hugenholtz, J. Overproduction of heterologous mannitol 1-phosphatase: a key factor for engineering mannitol production by Lactococcus lactis (2005), Appl. Environ. Microbiol., 71, 1507-1514.
Organisms: Eimeria tenella
Natural substrates and products: D-mannitol 1-phosphate + H2O -> D-mannitol + phosphate
Variants: optimization of co-expression of the enzyme in construct with gene mtlD encoding the mannitol 1-phosphate dehydrogenase of Lactobacillus plantarum in a nisin-dependent overexpression system in Lactococcus lactis resulting in increased D-mannitol production in Lactococcus lactis
Cloning: co-expression of the enzyme in construct with gene mtlD encoding the mannitol 1-phosphate dehydrogenase of Lactobacillus plantarum in a nisin-dependent overexpression system in different strains of Lactococcus lactis, subcloning in Escherichia coli
Application: biotechnology (engineering of D-mannitol production in Lactococcus lactis by overexpression of recombinant mannitol 1-phosphatase and mannitol 1-phosphate dehydrogenase from Eimeria tenella and Lactobacillus plantarum leading to 50% increased glucose-to-mannitol conversion, overview)
Names used: mannitol 1-phosphatase

Iwamoto, K.; Shiraiwa, Y. Salt-regulated mannitol metabolism in algae (2005), Mar. Biotechnol., 7, 407-415.
Organisms: Alternaria alternata, Apium graveolens, Aspergillus niger, Dunaliella salina, Caloglossa continua, Caloglossa leprieurii, Dictyota sp., Eisenia sp. (in: Phaeophyceae), Spatoglossum sp., Platymonas suecica
Protein: marine red algae from estuarine areas [Caloglossa continua, Caloglossa leprieurii]; phaeophycean alga [Dictyota sp., Eisenia sp. (in: Phaeophyceae), Spatoglossum sp.]; prasinophycean alga [Platymonas suecica]
Natural substrates and products: D-mannitol 1-phosphate + H2O -> D-mannitol + phosphate (high activity) [Dictyota sp., Spatoglossum sp., Eisenia sp. (in: Phaeophyceae)]; D-mannitol 1-phosphate + H2O -> D-mannitol + phosphate (the enzyme is involved in D-mannitol biosynthesis from fructose 6-phosphate via mannitol 1-phosphate in the mannitol cycle) [Aspergillus niger, Dunaliella salina, Alternaria alternata]; D-mannitol 1-phosphate + H2O -> D-mannitol + phosphate (the enzyme is involved in D-mannitol biosynthesis from mannose 6-phosphate via D-mannitol 1-phosphate) [Apium graveolens]; D-mannitol 1-phosphate + H2O -> D-mannitol + phosphate (the enzyme is involved in D-mannitol biosynthesis, D-mannitol is the main product of photosynthesis and is accumulated at high level, mannitol pathway overview) [Platymonas suecica]; D-mannitol 1-phosphate + H2O -> D-mannitol + phosphate (the enzyme is involved in D-mannitol biosynthesis, unusual for red algae, required for adjustment of osmotic pressure due to highly changing environmental conditions, mannitol pathway regulation, overview) [Caloglossa continua, Caloglossa leprieurii]; D-mannitol is secreted by the fungus [Alternaria alternata]
Substrates and products: D-mannitol 1-phosphate + H2O -> D-mannitol + phosphate [Aspergillus niger, Apium graveolens, Dunaliella salina, Alternaria alternata, Caloglossa continua, Dictyota sp., Spatoglossum sp., Platymonas suecica, Caloglossa leprieurii, Eisenia sp. (in: Phaeophyceae)]
Source tissue: leaf (mature) [Apium graveolens]
Application: agriculture (the enzyme is a target for engineering to produce salt-tolerant transgenic horticultural crop plants) [Caloglossa leprieurii]; biotechnology (the enzyme is a target for engineering to produce salt-tolerant transgenic horticultural crop plants) [Caloglossa leprieurii]
Names used: M1Pase [Aspergillus niger, Apium graveolens, Dunaliella salina, Alternaria alternata, Caloglossa continua, Dictyota sp., Spatoglossum sp., Platymonas suecica, Caloglossa leprieurii, Eisenia sp. (in: Phaeophyceae)]; mannitol-1-phosphate-specific phosphatase [Aspergillus niger, Apium graveolens, Dunaliella salina, Alternaria alternata, Caloglossa continua, Dictyota sp., Spatoglossum sp., Platymonas suecica, Caloglossa leprieurii, Eisenia sp. (in: Phaeophyceae)]

Eggert, A.; Raimund, S.; Van Den Daele, K.; Karsten, U. Biochemical characterization of mannitol metabolism in the unicellular red alga Dixoniella grisea (Rhodellophyceae) (2006), Eur. J. Phycol., 41, 405-413.
Organisms: Dixoniella grisea
Substrates and products: D-mannitol 1-phosphate + H2O -> D-mannitol + phosphate
Names used: Mt1Pase

Velez, H.; Glassbrook, N.J.; Daub, M.E. Mannitol metabolism in the phytopathogenic fungus Alternaria alternata (2007), Fungal Genet. Biol., 44, 258-268.
Organisms: Alternaria alternata, Alternaria alternata A5
Substrates and products: D-mannitol 1-phosphate + H2O -> D-mannitol + phosphate [Alternaria alternata, Alternaria alternata A5]
Names used: M1Pse [Alternaria alternata]; mannitol dehydrogenase [Alternaria alternata]

Sand, M.; Rodrigues, M.; Gonzalez, J.M.; de Crecy-Lagard, V.; Santos, H.; Mueller, V.; Averhoff, B. Mannitol-1-phosphate dehydrogenases/phosphatases: a family of novel bifunctional enzymes for bacterial adaptation to osmotic stress (2015), Environ. Microbiol., 17, 711-719.
Organisms: Acinetobacter baylyi, Acinetobacter baylyi ATCC 33305
Protein: ACIAD1672 (Q6FBP5) [Acinetobacter baylyi, Acinetobacter baylyi ATCC 33305]
Natural substrates and products: D-mannitol 1-phosphate + H2O -> D-mannitol + phosphate [Acinetobacter baylyi]; mannitol 1-phosphate + H2O -> mannitol + phosphate [Acinetobacter baylyi, Acinetobacter baylyi ATCC 33305]; MtlD is a bifunctional enzyme of mannitol biosynthesis that combines mannitol-1-phosphate dehydrogenase and phosphatase activities in a single polypeptide chain [Acinetobacter baylyi, Acinetobacter baylyi ATCC 33305]
Substrates and products: 4-nitrophenyl phosphate + H2O -> 4-nitrophenol + phosphate [Acinetobacter baylyi]; substrates such as fructose 6-phosphate, ribose 5-phosphate, glucose 6-phosphate and glucose 1-phosphate are not dephosphorylated [Acinetobacter baylyi]
Metals and ions: Ca2+ (stimulates activity but not as efficient as Mg2+) [Acinetobacter baylyi]; Ca2+ (activates the phosphatase activity, 14% activation compared to Mg2+) [Acinetobacter baylyi]; Cu2+ (stimulates activity but not as efficient as Mg2+) [Acinetobacter baylyi]; Cu2+ (activates phosphatase activity, 15% activation compared to Mg2+) [Acinetobacter baylyi]; Mg2+ (phosphatase activity is strictly Mg2+ dependent with maximum activity at 5 mM) [Acinetobacter baylyi]; Mg2+ (the enzyme's phosphatase activity is strictly Mg2+ dependent, maximal activity with MgCl2, 91% with MgSO4) [Acinetobacter baylyi]; Zn2+ (stimulates activity but not as efficient as Mg2+) [Acinetobacter baylyi]; Zn2+ (activates the phosphatase activity, 30% activation compared to Mg2+) [Acinetobacter baylyi]
Inhibitors (-): NaF (complete inhibition) [Acinetobacter baylyi]; Sodium fluoride (complete inhibition at 1 mM) [Acinetobacter baylyi]
Specific activity: 103 µmol/min/mg (enzyme in presence of 5 mM MgSO4, pH 6.5, 30°C) [Acinetobacter baylyi]
Function: evolution (the C-terminus of MtlD from Acinetobacter baylyi is similar to dehydrogenase domains found in other dehydrogenases with a glycine-rich conserved domain (Rossmann-fold) starting at position 247 for cosubstrate binding (GIHGFGAIGGG). The N-terminal domain of MtlD is similar to members of the HAD (haloacid dehalogenase) superfamily) [Acinetobacter baylyi]; physiological function (the nutritionally versatile soil bacterium Acinetobacter baylyi ADP1 copes with salt stress by the accumulation of compatible solutes. The bacterium synthesizes the sugar alcohol mannitol de novo in response to osmotic stress. THe enzyme is essential for mannitol 1-phosphate biosynthesis, and it also possesses a unique sequence among known mannitol-1-phosphate dehydrogenases with a haloacid dehalogenase (HAD)-like phosphatase domain at the N-terminus. This domain has phosphatase activity) [Acinetobacter baylyi]
pH optimum: 5 [Acinetobacter baylyi]
pH range: 4.5-6 (the enzyme retains activity of 60% at pH 6.0 and 47% at pH 4.5, respectively) [Acinetobacter baylyi]; 4.7-6 (60% of maximal activity at pH 6.0 and 47% at pH 4.5) [Acinetobacter baylyi]
Temperature optimum: 30 °C (assay at) [Acinetobacter baylyi]
Cloning: gene mtlD, DNA and amino acid sequence determination and analysis, sequence comparisons and phylogenetic analysis [Acinetobacter baylyi]
Names used: mannitol-1-phosphatase [Acinetobacter baylyi]; mannitol-1-phosphate dehydrogenases/phosphatase [Acinetobacter baylyi]; MtlD [Acinetobacter baylyi]; MtlD (a bifunctional enzyme that combines mannitol-1-phosphate dehydrogenase and phosphatase activities) [Acinetobacter baylyi]

Groisillier, A.; Shao, Z.; Michel, G.; Goulitquer, S.; Bonin, P.; Krahulec, S.; Nidetzky, B.; Duan, D.; Boyen, C.; Tonon, T. Mannitol metabolism in brown algae involves a new phosphatase family (2014), J. Exp. Bot., 65, 559-570.
Organisms: Ectocarpus siliculosus, Ectocarpus siliculosus CCAP 1310/4
Natural substrates and products: D-mannitol 1-phosphate + H2O -> D-mannitol + phosphate (highly specific substrate) [Ectocarpus siliculosus, Ectocarpus siliculosus CCAP 1310/4]
Substrates and products: D-fructose 1-phosphate + H2O -> D-fructose + phosphate (low activity) [Ectocarpus siliculosus, Ectocarpus siliculosus CCAP 1310/4]; no activity with D-mannose 6-phosphate, D-fructose 6-phosphate, D-glucose 1-phosphate, and D-glucose 6-phosphate [Ectocarpus siliculosus, Ectocarpus siliculosus CCAP 1310/4]
Metals and ions: Mg2+ (required, 5 mM used in assay conditions) [Ectocarpus siliculosus]
Inhibitors (-): 4-hydroxymercuribenzoate (complete inhibition at 1 mM) [Ectocarpus siliculosus]; Sodium fluoride (complete inhibition at 0.1 mM) [Ectocarpus siliculosus]
KM: 0.67 mM for D-mannitol 1-phosphate (at pH 7.5 and 30°C) [Ectocarpus siliculosus]
kcat: 0.015 s-1 for D-mannitol 1-phosphate (at pH 7.5 and 30°C) [Ectocarpus siliculosus]
kcat/KM: 0.02239 mM-1 s-1 for D-mannitol 1-phosphate (at pH 7.5 and 30°C) [Ectocarpus siliculosus]
Subunits: homotetramer (4 * 36000, calculated from amino acid sequence) [Ectocarpus siliculosus]
Molecular weight: 36000 Da (4 * 36000, calculated from amino acid sequence) [Ectocarpus siliculosus]; 155000 Da (isoform M1Pase2, gel filtration) [Ectocarpus siliculosus]
Cloning: expressed in Escherichia coli BL21(DE3) cells [Ectocarpus siliculosus]
Purification: Ni2+-affinity column chromatography [Ectocarpus siliculosus]
Names used: M1Pase2 [Ectocarpus siliculosus]

Madsen, M.A.; Semerdzhiev, S.; Amtmann, A.; Tonon, T. Engineering mannitol biosynthesis in Escherichia coli and Synechococcus sp. PCC 7002 using a green algal fusion protein (2018), ACS Synth. Biol., 7, 2833-2840 .
Organisms: Micromonas pusilla
Subunits: x * 94800, SDS-PAGE, fusion enzyme comprising a mannitol-1-phosphate dehydrogenase and a mannitol-1-phosphatase
Cloning: codon-optimized expression in Escherichia coli and Synechococcus sp. PCC 7002
Application: synthesis (heterologous expression of a fusion enzyme, comprising a mannitol-1-phosphate dehydrogenase and a mannitol-1-phosphatase, leads to synthesis of mannitol by Escherichia coli and by the cyanobacterium Synechococcus sp. PCC 7002)

Zeidler, S.; Hubloher, J.; Koenig, P.; Ngu, N.; Scholz, A.; Averhoff, B.; Mueller, V. Salt induction and activation of MtlD, the key enzyme in the synthesis of the compatible solute mannitol in Acinetobacter baumannii (2018), MicrobiologyOpen, 7, e00614 .
Organisms: Acinetobacter baumannii, Acinetobacter baumannii ATCC 19606
Protein: HMPREF0010_00722 (D0C7J2) (bifunctional mannitol-1-phosphate dehydrogenase/phosphatase) [Acinetobacter baumannii, Acinetobacter baumannii ATCC 19606]
Metals and ions: NaCl (enzyme activity is strictly salt dependent. Highest stimulation is reached at 600 mM NaCl) [Acinetobacter baumannii]
Activators (+): sodium glutamate (highest stimulation up to 41 U/mg protein by sodium glutamate) [Acinetobacter baumannii]
Function: physiological function (after deletion of the mtlD gene, cells no longer accumulate mannitol and growth is completely impaired at high salt concentrations) [Acinetobacter baumannii]
Expression: expression of mtlD is strongly dependent on high osmolarity, not discriminating between different salts or sugars. The presence of glycine betaine or choline represses promoter activation [Acinetobacter baumannii]
Subunits: x * 82000, calculated from sequence [Acinetobacter baumannii]
Cloning: expression in Escherichia coli [Acinetobacter baumannii]
Names used: HMPREF0010_00722 [Acinetobacter baumannii]; MtlD [Acinetobacter baumannii]